rit1 (ZFIN:ZDB-GENE-070912-329)
GO-CAM causal activity model. Organism: Danio rerio.

Annotated activities:
- rit1 acts causally upstream of or within embryonic viscerocranium morphogenesis [PMID 23791108]
- rit1 acts causally upstream of or within heart development [PMID 23791108]